D-3-phosphoglycerate dehydrogenase 1 (SER3, YER081W, UniProt P40054); also called 3-PGDH 1

Organism: Saccharomyces cerevisiae S288C
EC: 1.1.1.95, 1.1.1.399
General function: Involved in oxidoreductase activity, acting on the CH-OH group of donors, NAD or NADP as acceptor
Specific function: 3-phospho-D-glycerate + NAD(+) = 3- phosphonooxypyruvate + NADH

Reactions
3-Phosphoglyceric acid + NAD => NADH + hydron + Phosphohydroxypyruvic acid
NAD + 3-phospho-D-glyceric acid => NADH + Phosphohydroxypyruvic acid + hydron

Pathways
glycine metabolism (PW002398); serine metabolism (PW002402); Glycine, serine and threonine metabolism (ec00260); Methane metabolism (ec00680)

Metabolites
2-hydroxyglutaric acid; NAD; NADH; Oxoglutaric acid; 3-Phosphoglyceric acid; Phosphohydroxypyruvic acid; NAD(+); 3-phospho-D-glyceric acid; hydron

Gene Ontology
Function: binding; nucleotide binding; oxidoreductase activity; cofactor binding; oxidoreductase activity, acting on CH-OH group of donors; oxidoreductase activity, acting on the CH-OH group of donors, NAD or NADP as acceptor; NAD or NADH binding; catalytic activity
Process: metabolic process

References
PMID 9169868, PMID 14562106, PMID 18407956